EC 1.14.99.39: ammonia monooxygenase (BRENDA) (part 4 of 4)
Reaction: NH3 + a reduced acceptor + O2 = NH2OH + an acceptor + H2O

Expression:
- down-regulated (cells of Nitrosomonas europaea may be able to support two types of ammonia monooxygenase activity. One of these types appears to provide a base level of enzyme activity which is largely insensitive to changes in the available NH3 concentration. This is the activity which is observed at the start of each incubation and the level to which the cells returned after they underwent an initial stimulation of activity and a subsequent decline. The second type of ammonia monooxygenase can be increased in response to increases in NH3 availability and can be rapidly decreased in response to NH3 limitation. These two differentially regulated forms of enzyme activity could be particularly useful to Nitrosomonas europaea for a rapid response to transient fluctuations in ammonia availability and still allow the organism to maintain a basal level of ammonia monooxygenase activity to generate energy for both cell maintenance and the rapid de novo synthesis of protein once ammonia becomes available); Nitrosomonas europaea [Stein 1997]
- down-regulated (when Nitrosomonas cells are grown with pyruvate as the electron donor and nitrite as the electron acceptor under anoxic conditions, the amount of ammonia monooxygenase in the cells decreases. After about 2 weeks, ammonia monooxygenase is no longer detectable in the denitrifying cells); Nitrosomonas europaea [Schmidt 2008]
- up-regulated (cells of Nitrosomonas europaea may be able to support two types of ammonia monooxygenase activity. One of these types appears to provide a base level of enzyme activity which is largely insensitive to changes in the available NH3 concentration. This is the activity which is observed at the start of each incubation and the level to which the cells returned after they underwent an initial stimulation of activity and a subsequent decline. The second type of ammonia monooxygenase can be increased in response to increases in NH3 availability and can be rapidly decreased in response to NH3 limitation. These two differentially regulated forms of enzyme activity could be particularly useful to Nitrosomonas europaea for a rapid response to transient fluctuations in ammonia availability and still allow the organism to maintain a basal level of ammonia monooxygenase activity to generate energy for both cell maintenance and the rapid de novo synthesis of protein once ammonia becomes available); Nitrosomonas europaea [Stein 1997]
- up-regulated (heat shock induces expression of amoC3); Nitrosomonas europaea [Berube 2012]

Localisation:
- cytoplasm (the enzyme resides in the cytoplasm of the bacteria in addition to its location in the membrane and is distributed approximately equally in both subcellular fractions); Nitrosomonas europaea [Gilch 2009a]
- cytoplasmic membrane (AmoB-protein is located in all genera (Nitrosomonas, Nitrosospira, Nitrosococcus, Methylococcus) on the cytoplasmic membrane. In cells of Nitrosomonas and Nitrosococcus additional but less AmoB-labeling is found on the intracytoplasmic membrane); Methylococcus capsulatus, Nitrosospira sp., Nitrosospira multiformis, Nitrosomonas europaea, Nitrosomonas mobilis, Nitrosococcus halophilus [Fiencke 2006]
- intracytoplasmic membrane (AmoB-protein is located in all genera (Nitrosomonas, Nitrosospira, Nitrosococcus, Methylococcus) on the cytoplasmic membrane. In cells of Nitrosomonas and Nitrosococcus additional but less AmoB-labeling is found on the intracytoplasmic membrane); Methylococcus capsulatus, Nitrosospira sp., Nitrosospira multiformis, Nitrosomonas europaea, Nitrosomonas mobilis, Nitrosococcus halophilus [Fiencke 2006]
- membrane; Nitrosomonas europaea [Berube 2012]
- membrane (associated); Paracoccus denitrificans, Nitrosomonas europaea [Moi 1996, Zahn 1996]
- membrane (bound); Acinetobacter sp. [Zhang 2013]
- membrane (bound to); Nitrosomonas europaea [Arp 2002, Hyman 1993]
- membrane (membrane-associated); Nitrosomonas europaea [Bennett 2016]
- membrane (membrane-bound); Acinetobacter sp., Candidatus Nitrosocaldus yellowstonensis [Zhang 2015, Lawton 2014]
- membrane (the enzyme resides in the cytoplasm of the bacteria in addition to its location in the membrane and is distributed approximately equally in both subcellular fractions); Nitrosomonas europaea [Gilch 2009a]

Source tissue:
- bacterial community profiles and the abundance of the bacterial ammonia monooxygenase gene (amoA) are analyzed in composts produced from either food waste or cattle manure. Cattle manure composts show greater alpha diversity, contain higher amounts of various rRNA gene fragments than those of food waste composts and contain the amoA gene by relative quantification, and Proteobacteria are abundantly found and nitrifying bacteria are detected in it, quantitative expression analysis of amoA gene; Proteobacteria [Kitamura 2016]
- cell growth conditions and ammonia/nitrite ratio, overview; Nitrosomonas europaea, Nitrobacter winogradskyi, Nitrosococcus oceani, Nitrosopumilus maritimus [Martens-Habbena 2011]

Variants:
- construction of a amoC3 disruption mutant strain, starvation at low cell densities or in the presence of O2 differentially inhibits the recovery of the DELTAamoC3 strain; Nitrosomonas europaea [Berube 2012]

Subunits:
- different from the beta-subunit of membrane-bound ammonia monooxygenase, the beta-subunit of soluble ammonia monooxygenase possesses an N-terminal signal sequence; Nitrosomonas europaea [Gilch 2009a]
- the membrane-bound, active-site-containing 27000 Da polypeptide of ammonia monooxygenase undergoes an aggregation reaction when cells or membranes are heated in the presence of SDS-PAGE. The aggregated protein can be returned to the monomeric state by incubation at high pH in the presence of SDS. Strongly hydrophobic amino acid sequences present in ammonia monooxygenase are responsible for the aggregation phenomenon; Nitrosomonas europaea [Hyman 1993]
- x * 28000, subunit AmoA, SDS-PAGE; Nitrosomonas europaea [Bennett 2016]
- x * 38000 + x * 46000, SDS-PAGE; Paracoccus denitrificans [Moi 1996]
- monomer (1 * 31000, SDS-PAGE); Acinetobacter sp. [Zhang 2013, Zhang 2015]
- nonamer (3 * 27000 (alpha-subunit, AmoA) + 3 * 42000 (beta-subunit, AmoB) + 3 * 24000 (gamma-subunit, cytochrome c1), soluble enzyme, SDS-PAGE); Nitrosomonas europaea [Gilch 2009a]

Molecular weight:
- 24000 Da (3 * 27000 (alpha-subunit, AmoA) + 3 * 42000 (beta-subunit, AmoB) + 3 * 24000 (gamma-subunit, cytochrome c1), soluble enzyme, SDS-PAGE); Nitrosomonas europaea [Gilch 2009a]
- 27000 Da (3 * 27000 (alpha-subunit, AmoA) + 3 * 42000 (beta-subunit, AmoB) + 3 * 24000 (gamma-subunit, cytochrome c1), soluble enzyme, SDS-PAGE); Nitrosomonas europaea [Gilch 2009a]
- 283000 Da (non-denaturing gel electrophoresis); Nitrosomonas europaea [Gilch 2009a]
- 31000 Da (1 * 31000, SDS-PAGE); Acinetobacter sp. [Zhang 2013]
- 38000 Da (x * 38000 + x * 46000, SDS-PAGE); Paracoccus denitrificans [Moi 1996]
- 42000 Da (3 * 27000 (alpha-subunit, AmoA) + 3 * 42000 (beta-subunit, AmoB) + 3 * 24000 (gamma-subunit, cytochrome c1), soluble enzyme, SDS-PAGE); Nitrosomonas europaea [Gilch 2009a]
- 46000 Da (x * 38000 + x * 46000, SDS-PAGE); Paracoccus denitrificans [Moi 1996]

pH optimum:
- 7 (assay at); Nitrosomonas europaea [Miyaji 2015]
- 7.5 (assay at); Acinetobacter sp. [Zhang 2015]

Temperature optimum:
- 15 °C; Acinetobacter sp. [Zhang 2015]
- 15 °C (the enzyme can catalyze the oxidation of ammonium without stabilizing agents in vitro at low temperatures); Acinetobacter sp. [Zhang 2013]
- 30 °C (assay at); Nitrosomonas europaea [Miyaji 2015]
- 30 °C (in vivo assay at); Nitrosomonas europaea [Bennett 2016]

Temperature range:
- 4-20 °C (activity range, inactive below and above); Acinetobacter sp. [Zhang 2013]
- 4-20 °C (over 91% activity with in the range of 4-15°C, 15.1% of maximal activity at 20C, complete inactivation above 20°C); Acinetobacter sp. [Zhang 2015]

Thermal stability:
- 20 °C (purified native enzyme, inactivation); Acinetobacter sp. [Zhang 2013]
- 4-15 °C (purified native enzyme, stable, over 91% remaining activity); Acinetobacter sp. [Zhang 2013]

Stability:
- loss of AMO activity upon lysis of Nitrosomonas europaea results from the loss of copper from the enzyme, generating a catalytically inactive, yet stable and activable, form of the enzyme; Nitrosomonas europaea [Ensign 1993]
- the presence of bovine serum albumin (10 mg/ml) or CuCl2 (500 mM) stabilize ammonia-dependent O2 uptake activity for 2 to 3 days at 4°C; Nitrosomonas europaea [Juliette 1995]

Storage:
- 10°C, purified native enzyme, 2 days, stable; Acinetobacter sp. [Zhang 2013]
- 15°C, purified native enzyme, 1 day, stable; Acinetobacter sp. [Zhang 2013]
- 4-15°C, the purified enzyme activity is stable when stored at 4°C for five days, at 10°C for two days, and at 15°C for one day; Acinetobacter sp. [Zhang 2015]
- 4°C, purified native enzyme, 5 days, stable; Acinetobacter sp. [Zhang 2013]

Organic solvents:
- alcohol productions in C5-C8 n-alkane oxidtions by enzyme AMO-Ne, overview; Nitrosomonas europaea [Miyaji 2015]

Crystal structure:
- purified recombinant Ny_amoB, amino acids 31-186, sitting drop vapor diffusion method, mixing 0.001 ml of 5 mg/ml protein solution with 0.0035 ml of well solution containing 1 M (NH4)2SO4, 100 mM sodium formate, pH 4.0, and 2% PEG 8000, football shaped crystals appear within 2-3 days, X-ray diffraction structure determination and analysis at 1.8 A resolution, modeling; Candidatus Nitrosocaldus yellowstonensis [Lawton 2014]

Cloning:
- gene amoA, DNA and amino acid sequence determination and analysis of partial archaeal 16S rRNA and amoA, phylogenetic analysis and tree; uncultured crenarchaeote [Radeva 2014]
- gene amoA, DNA and amino acid sequence determination and analysis, sequence comparisons and phylogenetic analysis; Crenarchaeota [Lopez-Legentil 2010]
- gene amoA, encoding the enzyme alpha subunit, DNA and amino acid sequence determination and analysis, comparison of bacterial community profiles among DNA libraries; Proteobacteria [Kitamura 2016]
- gene amoA, genotyping of forest peat soil bacteria possessing ammonia monooxygenase activity, DNA and amino acid sequence determination and analysis, classification and phylogenetic tree, overview; uncultured archaeon [Stopnisek 2010]
- gene amoA, the amoCAB operon, having a prototypical C-A-B gene order, encodes ammonia monooxygenase, phylogenetic analysis and unrooted phylogenetic consensus tree; Nitrosococcus oceani, Nitrosomonas europaea [Tavormina 2011]
- gene amoB, amino acids 31-186, sequence determination and analysis, recombinant expression as C-terminally Strep-tagged protein in Escherichia coli strain Rosetta-2 (DE3) using pASK-IBA2 vector; Candidatus Nitrosocaldus yellowstonensis [Lawton 2014]
- gene amoC1 encoding ammonia monoxygenase subunit C1, quantitative RT-PCR expression analysis; Nitrosomonas europaea [Berube 2012]
- gene amoC2 encoding ammonia monoxygenase subunit C2, quantitative RT-PCR expression analysis; Nitrosomonas europaea [Berube 2012]
- gene amoC3 encoding ammonia monoxygenase subunit C3, quantitative RT-PCR expression analysis; Nitrosomonas europaea [Berube 2012]
- gene pmoA, design of a highly degenerate primer targeting copper-containing membrane-bound monooxygenase genes for community analysis of methane- and ammonia-oxidizing bacteria, two-step PCR strategy employing a tagged highly degenerate primer (THDP), designated THDP-PCR, method development and optimization, overview. DNA and amino acid sequence determination and analysis, phylogenetic analysis; uncultured Nitrospirae bacterium, uncultured beta proteobacterium [Wang 2017]
- genes amoA1 and amoA2 encoding ammonia monoxygenase subunits A1/A2, quantitative RT-PCR expression analysis; Nitrosomonas europaea [Berube 2012]
- genes amoB1 and amoB2 encoding ammonia monoxygenase subunits B1/B2, quantitative RT-PCR expression analysis; Nitrosomonas europaea [Berube 2012]

Purification:
- native enzyme 9.7fold by by anion-exchange chromatography and gel filtration as membrane-bound monomer; Acinetobacter sp. [Zhang 2015]
- native enzyme by anion exchange chromatography and gel filtration; Acinetobacter sp. [Zhang 2013]
- recombinant C-terminally Strep-tagged protein, comprising amino acids 31-186, from Escherichia coli strain Rosetta-2 (DE3) by affinity chromatography, ultrafiltration, and gel filtration; Candidatus Nitrosocaldus yellowstonensis [Lawton 2014]
- the free ethynyl group of the inactive enzyme-inactivator adduct is conjugated with either a visualization tag (e.g., Alexa Fluor 647 azide) or an affinity purification tag (e.g., biotin-azide) using a copper-catalyzed azide-alkyne cycloaddition (CuAAC) reaction. The resulting enzyme-probe-tag conjugant can then either be (i) visualized using IR fluorescence in SDS-PAGE or (ii) enriched by affinity chromatography, tryptically digested, and identified by LC-MS/MS; Nitrosomonas europaea [Bennett 2016]

Application:
- The amoA gene, encoding the catalytic alpha-subunit of the AMO enzyme, is widely used as a genetic marker to detect ammonia-oxidizing bacteria; Crenarchaeota [Lopez-Legentil 2010]
- analysis (gene amoA, which encodes the key subunit of the AMO enzyme is commonly used as functional biomarker for surveying aerobic methane or ammonia oxidizers in the environment); uncultured Nitrospirae bacterium, uncultured beta proteobacterium [Wang 2017]
- analysis (the functional gene amoA is used to compare the diversity of ammonia oxidizing bacteria in the water column and sedimentwater interface of the two freshwater lakes Plusssee and Schoehsee and the Baltic Sea); unidentified [Kim 2008]
- environmental protection (gene amoA, which encodes the key subunit of the AMO enzyme is commonly used as functional biomarker for surveying aerobic methane or ammonia oxidizers in the environment); uncultured Nitrospirae bacterium, uncultured beta proteobacterium [Wang 2017]
- environmental protection (identification of organic oxidation products and comparison of the reactivities of monohalogenated ethanes and n-chlorinated C1 to C4 alkanes for oxidation by whole cells of Nitrosomonas europaea. The dehalogenating potential of the ammonia monooxygenase in Nitrosomonas europaea may have practical applications for the detoxification of contaminated soil and groundwater); Nitrosomonas europaea [Rasche 1990]

Names used:
- ammonia monooxygenase; uncultured Nitrospirae bacterium, uncultured beta proteobacterium, Candidatus Nitrosocaldus yellowstonensis [Wang 2017, Lawton 2014]
- AMO; Nitrosomonas europaea, Nitrobacter winogradskyi, Nitrosococcus oceani, Nitrosopumilus maritimus, Crenarchaeota, Acinetobacter sp., uncultured Nitrospirae bacterium, uncultured beta proteobacterium, Candidatus Nitrosocaldus yellowstonensis [Arp 2002, Juliette 1993b, Hyman 1994, Stein 1997, Ensign 1993, Schmidt 2008, Gilch 2009b, Martens-Habbena 2011, Lopez-Legentil 2010, Zhang 2013, Tavormina 2011, Berube 2012, Bennett 2016, Zhang 2015, Wang 2017, Miyaji 2015, Lawton 2014]
- AMO-Ne; Nitrosomonas europaea [Miyaji 2015]
- amoA; Nitrosococcus oceani, Nitrosomonas europaea, uncultured crenarchaeote, Acinetobacter sp., uncultured Nitrospirae bacterium, uncultured beta proteobacterium, Proteobacteria, Candidatus Nitrosotalea, Nitrosopumilus, Nitrososphaera [Holmes 1995, Bennett 2016, Radeva 2014, Zhang 2015, Wang 2017, Kitamura 2016, Macqueen 2016]
- AmoB; Methylococcus capsulatus, Nitrosospira sp., Nitrosomonas europaea, Nitrosococcus halophilus, Nitrosospira multiformis, Nitrosomonas mobilis, Candidatus Nitrosocaldus yellowstonensis [Fiencke 2006, Lawton 2014]
- AmoC3; Nitrosomonas europaea [Berube 2012]
- copper-containing membrane-bound monooxygenase; uncultured Nitrospirae bacterium, uncultured beta proteobacterium [Wang 2017]
- CuMMO; uncultured Nitrospirae bacterium, uncultured beta proteobacterium [Wang 2017]
- low-temperature ammonia monooxygenase; Acinetobacter sp. [Zhang 2015]
- Ny_amoB; Candidatus Nitrosocaldus yellowstonensis [Lawton 2014]

References:
[Arp 2002] Arp, D.J.; Sayavedra-Soto, L.A.; Hommes, N.G. Molecular biology and biochemistry of ammonia oxidation by Nitrosomonas europaea (2002), Arch. Microbiol., 178, 250-255.
[Juliette 1993b] Juliette, L.Y.; Hyman, M.R.; Arp, D.J. Mechanism-based inactivation of ammonia monooxygenase in Nitrosomonas europaea by allylsulfide (1993), Appl. Environ. Microbiol., 59, 3728-3735.
[Hyman 1994] Hyman, M.R.; Page, C.L.; Arp, D.J. Oxidation of methyl fluoride and dimethyl ether by ammonia monooxygenase in Nitrosomonas europaea (1994), Appl. Environ. Microbiol., 60, 3033-3035.
[Stein 1997] Stein, L.Y.; Arp, D.J.; Hyman, M.R. Regulation of the synthesis and activity of ammonia monooxygenase in Nitrosomonas europaea by altering pH to affect NH3 availability (1997), Appl. Environ. Microbiol., 63, 4588-4592.
[Fiencke 2006] Fiencke, C.; Bock, E. Immunocytochemical localization of membrane-bound ammonia monooxygenase in cells of ammonia oxidizing bacteria (2006), Arch. Microbiol., 185, 99-106.
[Gilch 2009a] Gilch, S.; Meyer, O.; Schmidt, I. A soluble form of ammonia monooxygenase in Nitrosomonas europaea (2009), Biol. Chem., 390, 863-873.
[Hyman 1993] Hyman, M.R.; Arp, D.J. An electrophoretic study of the thermal- and reductant-dependent aggregation of the 27 kDa component of ammonia monooxygenase from Nitrosomonas europaea (1993), Electrophoresis, 14, 619-627.
[Moi 1996] Moi, J.W.; Crossman, L.C.; Spiro, S.; Richardson, D.J. The purification of ammonia monooxygenase from Paracoccus denitrificans (1996), FEBS Lett., 387, 71-74.
[Zahn 1996] Zahn, J.A.; Arciero, D.M.; Hooper, A.B.; DiSpirito, A.A. Evidence for an iron center in the ammonia monooxygenase from Nitrosomonas europaea (1996), FEBS Lett., 397, 35-38.
[Kim 2008] Kim, O.S.; Junier, P.; Imhoff, J.F.; Witzel, K.P. Comparative analysis of ammonia monooxygenase (amoA) genes in the water column and sediment-water interface of two lakes and the Baltic Sea (2008), FEMS Microbiol. Ecol., 66, 367-378.
[Holmes 1995] Holmes, A.J.; Costello, A.; Lidstrom, M.E.; Murrell, J.C. Evidence that particulate methane monooxygenase and ammonia monooxygenase may be evolutionarily related (1995), FEMS Microbiol. Lett., 132, 203-208.
[Rasche 1990] Rasche, M.E.; Hicks, R.E.; Hyman, M.R.; Arp, D.J. Oxidation of monohalogenated ethanes and n-chlorinated alkanes by whole cells of Nitrosomonas europaea (1990), J. Bacteriol., 172, 5368-5373.
[Ensign 1993] Ensign, S.A. Hyman, M.R.; Arp, D.J.: In vitro activation of ammonia monooxygenase from Nitrosomonas europaea by copper (1993), J. Bacteriol., 175, 1971-1980.
[Juliette 1995] Juliette, L.Y.; Hyman, M.R.; Arp, D.J. Roles of bovine serum albumin and copper in the assay and stability of ammonia monooxygenase activity in vitro (1995), J. Bacteriol., 177, 4908-4913.
[Schmidt 2008] Schmidt, I. Nitric oxide: interaction with the ammonia monooxygenase and regulation of metabolic activities in ammonia oxidizers (2008), Methods Enzymol., 440, 121-135.
[Gilch 2009b] Gilch, S.; Vogel, M.; Lorenz, M.W.; Meyer, O.; Schmidt, I. Interaction of the mechanism-based inactivator acetylene with ammonia monooxygenase of Nitrosomonas europaea (2009), Microbiology, 155, 279-284.
[Stopnisek 2010] Stopnisek, N.; Gubry-Rangin, C.; Hoefferle, S.; Nicol, G.W.; Mandic-Mulec, I.; Prosser, J.I. Thaumarchaeal ammonia oxidation in an acidic forest peat soil is not influenced by ammonium amendment (2010), Appl. Environ. Microbiol., 76, 7626-7634.
[Martens-Habbena 2011] Martens-Habbena, W.; Stahl, D.A. Nitrogen metabolism and kinetics of ammonia-oxidizing archaea (2011), Methods Enzymol., 496, 465-487.
[Lopez-Legentil 2010] Lopez-Legentil, S.; Erwin, P.M.; Pawlik, J.R.; Song, B. Effects of sponge bleaching on ammonia-oxidizing Archaea: distribution and relative expression of ammonia monooxygenase genes associated with the barrel sponge Xestospongia muta (2010), Microb. Ecol., 60, 561-571.
[Zhang 2013] Zhang, S.; Li, W.; Zhang, D.; Huang, X.; Qin, W.; Gu, J. Purification and characterization of a low-temperature ammonia monooxygenase from heterotrophic nitrifier Acinetobacter sp. Y16 (2013), Desalin. Water Treatment, 53, 257-262.
[Tavormina 2011] Tavormina, P.L.; Orphan, V.J.; Kalyuzhnaya, M.G.; Jetten, M.S.; Klotz, M.G. A novel family of functional operons encoding methane/ammonia monooxygenase-related proteins in gammaproteobacterial methanotrophs (2011), Environ. Microbiol. Rep., 3, 91-100.
[Berube 2012] Berube, P.M.; Stahl, D.A. The divergent AmoC3 subunit of ammonia monooxygenase functions as part of a stress response system in Nitrosomonas europaea (2012), J. Bacteriol., 194, 3448-3456.
[Bennett 2016] Bennett, K.; Sadler, N.C.; Wright, A.T.; Yeager, C.; Hyman, M.R. Activity-based protein profiling of ammonia monooxygenase in Nitrosomonas europaea (2016), Appl. Environ. Microbiol., 82, 2270-2279 .
[Radeva 2014] Radeva, G.; Kenarova, A.; Bachvarova, V.; Flemming, K.; Popov, I.; Vassilev, D.; Selenska-Pobell, S. Phylogenetic diversity of archaea and the archaeal ammonia monooxygenase gene in uranium mining-impacted locations in Bulgaria (2014), Archaea, 2014, 196140 .
[Zhang 2015] Zhang, S.; Li, W.; Zhang, D.; Huang, X.; Qin, W.; Gu, J. Purification and characterization of a low-temperature ammonia monooxygenase from heterotrophic nitrifier Acinetobacter sp. Y16 (2015), Desalin. Water Treatment, 53, 257-262 .
[Wang 2017] Wang, J.G.; Xia, F.; Zeleke, J.; Zou, B.; Rhee, S.K.; Quan, Z.X. An improved protocol with a highly degenerate primer targeting copper-containing membrane-bound monooxygenase genes for community analysis of methane- and ammonia-oxidizing bacteria (2017), FEMS Microbiol. Ecol., 93, doi: 10.1093/femsec/fiw244 .
[Kitamura 2016] Kitamura, R.; Ishii, K.; Maeda, I.; Kozaki, T.; Iwabuchi, K.; Saito, T. Evaluation of bacterial communities by bacteriome analysis targeting 16S rRNA genes and quantitative analysis of ammonia monooxygenase gene in different types of compost (2016), J. Biosci. Bioeng., 121, 57-65 .
[Macqueen 2016] Macqueen, D.J.; Gubry-Rangin, C. Molecular adaptation of ammonia monooxygenase during independent pH specialization in Thaumarchaeota (2016), Mol. Ecol., 25, 1986-1999 .
[Miyaji 2015] Miyaji, A.; Miyoshi, T.; Motokura, K.; Baba, T. Discrimination of the prochiral hydrogens at the C-2 position of n-alkanes by the methane/ammonia monooxygenase family proteins (2015), Org. Biomol. Chem., 13, 8261-8270 .
[Lawton 2014] Lawton, T.J.; Ham, J.; Sun, T.; Rosenzweig, A.C. Structural conservation of the B subunit in the ammonia monooxygenase/particulate methane monooxygenase superfamily (2014), Proteins, 82, 2263-2267 .